KRT5: pathway-derived functional interactions
Reactome functional interaction network. Organism: Homo sapiens.

- KRT5 is acted on by [expression control] SP1, TFAP2A.
- KRT5 is functionally linked, without direction, to [same complex, shared input] KRT10, KRT12, KRT13, KRT14, KRT15, KRT16, KRT17, KRT18, KRT19, KRT20, KRT23, KRT24, KRT25, KRT26, KRT27, KRT28, KRT31, KRT32, KRT33A, KRT33B, KRT34, KRT35, KRT36, KRT37, KRT38, KRT39, KRT40, KRT9.